Pathway figure: Drebrin regulates cytoskeleton dynamics in migrating neurons through interaction with CXCR4
Paper: Drebrin regulates cytoskeleton dynamics in migrating neurons through interaction with CXCR4. Yufei Shan, et al. Proc Natl Acad Sci U S A. 2021 Jan 19;118(3):e2009493118. PMC7826346, F7

Caption: Schematic diagram of the interaction between CXCR4, drebrin, actin, EB1, and microtubules during SDF-1–induced neuronal migration. Upon SDF-1 binding to CXCR4, the G protein complex is released from the C terminus of CXCR4, exposing drebrin binding sites. CXCR4 then binds with this actin-binding protein, which guides the insertion of microtubule plus-ends into cortical actin via the microtubule plus-end–binding protein EB1. This process then initiates nucleokinesis and subsequently neuronal movement. Inhibition of drebrin (via BTP2) prevents SDF-1 signaling via this pathway and results in slower cell movement. Pharmacological manipulations used in this study are listed in the diagram for reference.
